MNXR149333: limonene-1,2-epoxide hydrolase

Reaction: limonene 1,2-epoxide + H2O = limonene-1,2-diol
Mass and charge balanced.
EC numbers: 3.3.2.8 (limonene-1,2-epoxide hydrolase)

The same reaction in each source database:
- MetaCyc RXN-9412: a limonene-1,2-epoxide + H2O => a limonene-1,2-diol
- Rhea 10700: limonene 1,2-epoxide + H2O = limonene-1,2-diol
- ModelSEED rxn25554 (limonene-1,2-epoxide hydrolase; 1,2-epoxymeth-8-ene hydrolase; RXN-9412.c; limonene oxide hydrolase): H2O + Limonene-1-2-epoxides = Limonene-1-2-diols
